DNAJC4 (Homo sapiens): relations recorded in Comparative Toxicogenomics Database
Pathway Commons computed the links between genes from records about chemicals. Many just mean that two genes share a chemical or a treatment in the cited papers.

DNAJC4 has its expression controlled by INS [PMID 28628672].
DNAJC4 is affected by 3-isobutyl-1-methyl-7H-xanthine [PMID 28628672]; 4,4'-sulfonyldiphenol [PMID 28628672]; L-BMAA [PMID 29098664]; L-serine [PMID 29098664]; Resveratrol [PMID 23557933]; all-trans-retinoic acid [PMID 33167477]; benzo[a]pyrene [PMID 27901495]; bisphenol A [PMID 28628672]; bisphenol F [PMID 28628672]; bortezomib [PMID 20977926]; dexamethasone [PMID 28628672]; dinophysistoxin 1 [PMID 28939011]; hydrogen peroxide [PMID 18951874]; indometacin [PMID 16984733, 28628672]; methylmercury chloride [PMID 28001369]; ochratoxin A [PMID 29098329]; okadaic acid [PMID 28939011]; testosterone enanthate [PMID 17440010]; theophylline [PMID 18951874]; thimerosal [PMID 27188386]; valproic acid [PMID 17292431, 23179753, 25979313, 29154799].